Atp5mk (MGI:MGI:1891435)
GO-CAM causal activity model. Organism: Mus musculus.

Annotated activities:
- Atp5mk has no recorded biological process [GO_REF:0000015]
- Atp5mk has no recorded molecular function [GO_REF:0000015]
Other statements:
- Atp5mk (located in mitochondrial inner membrane) [PMID 12865426]
- Atp5mk (located in mitochondrion (part of brain)) [PMID 14651853]
- Atp5mk (located in mitochondrion (part of liver)) [PMID 14651853]
- Atp5mk (located in mitochondrion (part of metanephros)) [PMID 14651853]
- Atp5mk (located in mitochondrion) [PMID 18614015]